Organism: Homo sapiens

## Subunits
Complexin-1 (CPLX1, UniProt O14810). Positively regulates a late step in synaptic vesicle exocytosis. Organizes the SNAREs into a cross-linked zigzag topology that, when interposed between the vesicle and plasma membranes, is incompatible with fusion, thereby preventing SNAREs from releasing neurotransmitters until an action potential arrives at the synapse. Also involved in glucose-induced secretion of insulin by pancreatic beta-cells (By similarity).
Synaptosomal-associated protein 25 (SNAP25, UniProt P60880). t-SNARE involved in the molecular regulation of neurotransmitter release. May play an important role in the synaptic function of specific neuronal systems. Associates with proteins involved in vesicle docking and membrane fusion. Regulates plasma membrane recycling through its interaction with CENPF
Syntaxin-1A (STX1A, UniProt Q16623). Potentially involved in docking of synaptic vesicles at presynaptic active zones. May play a critical role in neurotransmitter exocytosis. May mediate Ca(2+)-regulation of exocytosis acrosomal reaction in sperm.
Vesicle-associated membrane protein 2 (VAMP2, UniProt P63027). Involved in the targeting and/or fusion of transport vesicles to their target membrane.

Enzyme or complex: SNARE complex (VAMP2, SNAP25, STX1a, CPLX1)